Pathway: L-proline biosynthesis
Organism: Methylorubrum populi (strain ATCC BAA-705 / NCIMB 13946 / BJ001) (Methylobacterium populi)

Class: Amino-acid biosynthesis

Sub-pathway: L-glutamate 5-semialdehyde from L-glutamate
Step 2 of 2: Gamma-glutamyl phosphate reductase, gene proA (Mpop_2988), UniProt B1ZFJ0, EC 1.2.1.41
  L-glutamate 5-semialdehyde + phosphate + NADP(+) = L-glutamyl 5-phosphate + NADPH + H(+) [RHEA:19541]
  Location: Cytoplasm
  Evidence for the pathway: by sequence model
